N-((4-dimethylaminophenyl)methyl)-N-(4-isopropylphenyl)-7-methoxy-1,2,3,4-tetrahydronaphthalen-1-carboxamide
Mus musculus, Comparative Toxicogenomics Database, MeSH C470794

Interactions in context:
- N-((4-dimethylaminophenyl)methyl)-N-(4-isopropylphenyl)-7-methoxy-1,2,3,4-tetrahydronaphthalen-1-carboxamide inhibits the reaction [Trichloroethylene promotes the reaction [C5AR1 protein binds to C5 protein]] (PMID 26095957)
- N-((4-dimethylaminophenyl)methyl)-N-(4-isopropylphenyl)-7-methoxy-1,2,3,4-tetrahydronaphthalen-1-carboxamide inhibits the reaction [Trichloroethylene results in increased expression of IFNG protein] (PMID 26095957)
- N-((4-dimethylaminophenyl)methyl)-N-(4-isopropylphenyl)-7-methoxy-1,2,3,4-tetrahydronaphthalen-1-carboxamide inhibits the reaction [Trichloroethylene results in increased expression of IL2 protein] (PMID 26095957)
- N-((4-dimethylaminophenyl)methyl)-N-(4-isopropylphenyl)-7-methoxy-1,2,3,4-tetrahydronaphthalen-1-carboxamide inhibits the reaction [Trichloroethylene results in increased phosphorylation of MAPK1 protein] (PMID 26095957)
- N-((4-dimethylaminophenyl)methyl)-N-(4-isopropylphenyl)-7-methoxy-1,2,3,4-tetrahydronaphthalen-1-carboxamide inhibits the reaction [Trichloroethylene results in increased phosphorylation of MAPK3 protein] (PMID 26095957)
- N-((4-dimethylaminophenyl)methyl)-N-(4-isopropylphenyl)-7-methoxy-1,2,3,4-tetrahydronaphthalen-1-carboxamide inhibits the reaction [Trichloroethylene results in increased expression of TNF protein] (PMID 26095957)

Effects on cell and tissue processes:
- N-((4-dimethylaminophenyl)methyl)-N-(4-isopropylphenyl)-7-methoxy-1,2,3,4-tetrahydronaphthalen-1-carboxamide inhibits the reaction [Trichloroethylene results in increased cell population proliferation], in Kidney Glomerulus (PMID 26095957)
- N-((4-dimethylaminophenyl)methyl)-N-(4-isopropylphenyl)-7-methoxy-1,2,3,4-tetrahydronaphthalen-1-carboxamide inhibits the reaction [Trichloroethylene results in increased leukocyte migration involved in inflammatory response], in Kidney (PMID 26095957)
